SBML model, repository sybila/biodivine-boolean-models: EGFR & ErbB Signaling (part 1 of 4)

Publication: PMID 19662154

The epidermal growth factor receptor (EGFR) signaling pathway is probably the best-studied receptor system in mammalian cells, and it also has become a popular example for employing mathematical modeling to cellular signaling networks. Dynamic models have the highest explanatory and predictive potential; however, the lack of kinetic information restricts current models of EGFR signaling to smaller sub-networks. This work aims to provide a large-scale qualitative model that comprises the main and also the side routes of EGFR/ErbB signaling and that still enables one to derive important functional properties and predictions. Using a recently introduced logical modeling framework, we first examined general topological properties and the qualitative stimulus-response behavior of the network. With species equivalence classes, we introduce a new technique for logical networks that reveals sets of nodes strongly coupled in their behavior. We also analyzed a model variant which explicitly accounts for uncertainties regarding the logical combination of signals in the model. The predictive power of this model is still high, indicating highly redundant sub-structures in the network. Finally, one key advance of this work is the introduction of new techniques for assessing high-throughput data with logical models (and their underlying interaction graph). By employing these techniques for phospho-proteomic data from primary hepatocytes and the HepG2 cell line, we demonstrate that our approach enables one to uncover inconsistencies between experimental results and our current qualitative knowledge and to generate new hypotheses and conclusions. Our results strongly suggest that the Rac/Cdc42 induced p38 and JNK cascades are independent of PI3K in both primary hepatocytes and HepG2. Furthermore, we detected that the activation of JNK in response to neuregulin follows a PI3K-dependent signaling pathway.

Compartments: extracellular; cytosol

Species
- bir [extracellular]: symbol S_4; fixed. A chimeric protein produced when the first five N-terminal residues of EGF are replaced by first five N-terminal residues of Neu differentiation factor; binds and activates EGF and NDF receptors [1,2]. Pro-ne
- esp8r [extracellular]: symbol S_10; fixed. Epidermal growth factor receptor kinase substrate 8 UniProt ID: Q12929 Gene Na
- pi3kr [extracellular]: symbol S_12; fixed. Reservoir of phosphatidylinositol-3-kinase [1]. phosphoinositide-3-kinase catalytic, alpha polypeptide (PIK3CA) UniProt Accession ID: P42336 catalytic, beta polypeptide (PIK3CB) UniPr
- csrc [extracellular]: symbol S_14; fixed. SRC v-src avian sarcoma (Schmidt-Ruppin A-2) viral oncogene homolog Protein Product Name: Proto-oncogene tyrosine-protein kinase Src Uni
- pp2a [extracellular]: symbol S_15; fixed. PP2A consists of a common heterodimeric core enzyme, composed of a 36 kDa catalytic subunit (subunit C) and a 65 kDa constant regulatory subunit (PR65 or subunit A), that associates with a variety of regulatory subunits [10]. Proteins that associate with the core dimer include three families of regulatory subunits B (the R2/B/PR55/B55, R3/B''/PR72/PR130/PR59 and R5/B'/B56 families), the 48 kDa variable regulatory
- sos1r [extracellular]: symbol S_16; fixed. Reservoir of son of sevenless homolog [1]. UniProt ID: Q07889 Gene Name: SOS1 Gene ID: 6654
- nrg1a [extracellular]: symbol S_23; fixed. Neuregulin 1 alpha An isoform derived from Pro-neuregulin 1. Pro-neuregulin-1
- nrg1b [extracellular]: symbol S_24; fixed. Neuregulin 1 beta An isoform derived from Pro-neuregulin 1. Pro-neuregulin-1
- nrg3 [extracellular]: symbol S_25; fixed. Neuregulin-3 UniProt ID: P56975 Gene Name: NRG3 Gene ID: 10718
- mkp [extracellular]: symbol S_26; fixed. Dual specificity phosphatase
- pp2b [extracellular]: symbol S_29; fixed. Protein Phosphatase 2B Also known as: Calcineurin
- epr [extracellular]: symbol S_33; fixed. Epiregulin UniProt ID: O14944 Gene Name: EREG Gene ID: O14944
- pdk1 [extracellular]: symbol S_40; fixed. 3-phosphoinositide-dependent protein kinase 1 Uniprot ID: Q15118 Gene Name: PDPK1
- mtorr [extracellular]: symbol S_41; fixed. mammalian target of rapamycin rreservoir of mtor
- nrg2b [extracellular]: symbol S_57; fixed. Neuregulin 2 alpha Derived from pro-neuregulin 2 UniProt ID: O14511 Gene Name: NRG2
- ship2 [extracellular]: symbol S_61; fixed. Inositol polyphosphate phosphatase-like 1 UniProt ID: O15357 Gene Name: INPPL1 Gene ID: 3636
- nrg4 [extracellular]: symbol S_66; fixed. Neuregulin-4 Derived from Pro-neruregulin-4. UniProt ID: Q8WWG1 Gene Name: NRG4
- egf [extracellular]: symbol S_71; fixed. Epidermal growth factor UniProt ID: P01133 Gene Name: EGF Gene ID: 1950
- tgfa [extracellular]: symbol S_73; fixed. Transforming Growth Factor alpha UniProt ID: P01135 Gene Name: TGFA Gene ID: 7039
- erbb3 [extracellular]: symbol S_78; fixed. v-erb-b2 erythroblastic leukemia viral oncogene homolog 3 (avian) Receptor tyrosine-protein kinase erbB-3
- nrg2a [extracellular]: symbol S_85; fixed. Neuregulin 2 alpha Derived from pro-neuregulin 2 UniProt ID: O14511 Gene Name: NRG2
- erbb4 [extracellular]: symbol S_86; fixed. v-erb-a erythroblastic leukemia viral oncogene homolog 4 (avian) Receptor tyrosine-protein kinase erbB-4
- erbb1 [extracellular]: symbol S_87; fixed. Epidermal growth factor receptor UniProt ID: P00533 Gene Name: EGFR
- ar [extracellular]: symbol S_88; fixed. Amphiregulin UniProt ID: P15514 Gene Name: AREG Gene ID: 374
- erbb2 [extracellular]: symbol S_89; fixed. v-erb-b2 erythroblastic leukemia viral oncogene homolog 2, neuro/glioblastoma derived oncogene homolog (avian)
- btc [extracellular]: symbol S_96; fixed. Probetacellulin UniProt ID: P35070 Gene Name: BTC
- hbegf [extracellular]: symbol S_102; fixed. Heparin-binding EGF-like growth factor UniProt ID: Q99075 Gene Name: HBEGF NCBI Gene ID: 1839
- pten [extracellular]: symbol S_103; fixed. Phosphatase and tensin homolog
- mkk3 [cytosol]: symbol S_1; initial 0; levels 0-1. Mitogen-activated protein kinase kinase 3 [Homo sapiens(human)]
- mekk4 [cytosol]: symbol S_2; initial 0; levels 0-1. Mitogen-activated protein kinase kinase kinase 4 Uniprot ID: Q9Y6R4 Gene Name: MAP3K4
- elk1 [cytosol]: symbol S_3; initial 0; levels 0-1. ELK1, member of ETS oncogene family [Homo sapiens (human)]
- stat3 [cytosol]: symbol S_5; initial 0; levels 0-1. signal transducer and activator of transcription 3 (acute-phase response factor) (STAT3) UniProt Accession ID: P40763 Gene Name: STAT3 Gene ID: 6774 signal tra
- stat5 [cytosol]: symbol S_6; initial 0; levels 0-1. Signal transducer and activator of transcription 5 Gene Name: STAT5 Gene ID: 100135887 The term "stat5" is typically inclusive of the two
- pip3 [cytosol]: symbol S_7; initial 0; levels 0-1. Phosphatidylinositol Triphosphate PubChem ID:
- akt [cytosol]: symbol S_8; initial 0; levels 0-1. Name: protein kinase B Gene Name: AKT1 UNIPROT ID: P31749 Gene ID: 207
- actinreorg [cytosol]: symbol S_9; initial 0; levels 0-1. Full Name: actin reorganization Symbolizes actin reorganizing effects initiated by LIMK1 [1].
- mlk3 [cytosol]: symbol S_11; initial 0; levels 0-1. Mitogen-activated protein kinase kinase kinase 11 UniProt ID: Q16584
- mkk4 [cytosol]: symbol S_13; initial 0; levels 0-1. Dual specificity mitogen-activated protein kinase kinase 4 UniProt ID: P45985
- endocyt_degrad [cytosol]: symbol S_17; initial 0; levels 0-1. Symbolizes endocytosis/degradation of the receptors [1].